Il13 (MGI:MGI:96541)
GO-CAM causal activity model. Organism: Mus musculus.

Annotated activities:
- Il13 acts causally upstream of or within inflammatory response [mutant phenotype: PMID 15647285]
- Il13 acts causally upstream of or within cellular response to cytokine stimulus (occurs in T-helper 2 cell) [direct assay: PMID 19666510]
- Il13 acts causally upstream of or within positive regulation of immunoglobulin production [genetic interaction: PMID 15944273]
- Il13 acts causally upstream of or within positive regulation of mast cell degranulation [mutant phenotype: PMID 15944273]
Other statements:
- Il13 (located in cytoplasm) [direct assay: PMID 11737071]
- Il13 (located in external side of plasma membrane) [direct assay: PMID 19666510]
- Il13 (located in extracellular region (part of serum)) [direct assay: PMID 16275384]
- Il13 (located in extracellular region) [direct assay: PMID 16949315]